Regulator: all-trans-retinoic acid
Type: small molecule
Organism: Homo sapiens
Identifier: CHEBI:15367

Targets:
- all-trans-retinoic acid (small molecule) increases the expression of MDK (indirect). PMID 20431264
- all-trans-retinoic acid (small molecule) increases the expression of TAL2 (indirect). PMID 24816818
- all-trans-retinoic acid (small molecule) increases the expression of THBD (indirect). PMID 22406829
- all-trans-retinoic acid (small molecule) represses the expression of AFP (indirect). PMID 9792724
- all-trans-retinoic acid (small molecule) represses the expression of HNF4A (indirect). PMID 9792724
- all-trans-retinoic acid (small molecule) represses the expression of HNF4G (indirect). PMID 9792724
- all-trans-retinoic acid (small molecule) up-regulates the activity of CYP26A1 by chemical activation. PMID 31963453
- all-trans-retinoic acid (small molecule) up-regulates the activity of RAR (protein family) by chemical activation. PMID 17132853
- all-trans-retinoic acid (small molecule) up-regulates the activity of RARA by chemical activation. PMID 17132853, PMID 19058965
- all-trans-retinoic acid (small molecule) up-regulates the activity of RARB by chemical activation. PMID 17132853, PMID 19058965
- all-trans-retinoic acid (small molecule) up-regulates the activity of RARG by chemical activation. PMID 19058965, PMID 17132853
- all-trans-retinoic acid (small molecule) up-regulates the activity of RXR (protein family) by chemical activation. PMID 17132853
- all-trans-retinoic acid (small molecule) up-regulates the activity of RXRB by chemical activation. PMID 17132853
- all-trans-retinoic acid (small molecule) up-regulates the activity of RXRG by chemical activation. PMID 17132853
- all-trans-retinoic acid (small molecule) down-regulates the activity of PIN1 by chemical inhibition. PMID 30093655
- all-trans-retinoic acid (small molecule) destabilizes PML-RARalpha (fusion protein) by chemical inhibition. PMID 19029980
- all-trans-retinoic acid (small molecule) down-regulates the activity of RORB by chemical inhibition. PMID 12958591